hsa-miR-7-2-3p
Homo sapiens, miRTarBase

Content: experimentally tested microRNA to target interactions; genes are those of the organism named

Weak evidence from HITS-CLIP, PMID 19536157 (13):
BTBD8, DGKI, PABPC1, LRATD2, SREBF1, XRCC2, VGLL4, NGDN, MYEF2, ZBTB8B, MATN1, IL15, PCLO

Weak evidence from HITS-CLIP, PMID 21572407 (1):
TTYH3

Weak evidence from HITS-CLIP, PMID 23313552 (11):
- HEXIM1 (HEXIM P-TEFb complex subunit 1)
- HS2ST1 (heparan sulfate 2-O-sulfotransferase 1)
- WNK1 (WNK lysine deficient protein kinase 1)
- CEMIP2 (cell migration inducing hyaluronidase 2)
- BAHD1 (bromo adjacent homology domain containing 1)
- CNBP (CCHC-type zinc finger nucleic acid binding protein)
- WASL (WASP like actin nucleation promoting factor)
- TOR1AIP1 (torsin 1A interacting protein 1)
- SELENOI (selenoprotein I)
- OCRL (OCRL inositol polyphosphate-5-phosphatase)
- TOP2A (DNA topoisomerase II alpha)

Weak evidence from HITS-CLIP, PMID 23824327 (23):
SIX3, PCNT, DERL2, KCNB1, ATP7A, ZNF740, MTSS1, LMAN1, HOXD12, ZNF644, ZNF736, PAK3, TNPO2, SNX24, CRLS1, LIMD1, ACTR1A, TNPO1, HIPK1, TWIST1, FFAR4, ZBTB37, ITGA1

Weak evidence from HITS-CLIP, PMID 27418678 (2):
- ACTC1 (actin alpha cardiac muscle 1)
- MTMR9 (myotubularin related protein 9)

Weak evidence from HITS-CLIP, PMID 28735896 (1):
COPS7B

Weak evidence from PAR-CLIP, PMID 20371350 (16):
- PHF13 (PHD finger protein 13)
- ZNF703 (zinc finger protein 703)
- ZNF724 (zinc finger protein 724)
- ALYREF (Aly/REF export factor)
- KLHL15 (kelch like family member 15)
- TMEM170B (transmembrane protein 170B)
- KIAA1549L (KIAA1549 like)
- MLLT10 (MLLT10 histone lysine methyltransferase DOT1L cofactor)
- CHSY1 (chondroitin sulfate synthase 1)
- ARL8A (ARF like GTPase 8A)
- LBR (lamin B receptor)
- PFDN2 (prefoldin subunit 2)
- CDC5L (cell division cycle 5 like)
- MOCS2 (molybdenum cofactor synthesis 2)
- PPM1B (protein phosphatase, Mg2+/Mn2+ dependent 1B)
- SF1 (splicing factor 1)

Weak evidence from PAR-CLIP, PMID 21572407 (21):
ACTA1, ACTB, ADAMTS9, ARPP19, CBX4, DSN1, EMB, EPB41L4B, HSPA1B, LDLR, MFAP3, NUFIP2, PCMT1, PVR, RAB10, RAB1A, SC5D, SKA2, SLC25A46, TAB2, VMA21

Weak evidence from PAR-CLIP, PMID 22012620 (20):
ABCC4, ACBD7, AGO2, AREL1, CABLES1, CPEB2, DNAJC21, FSIP2, GALNT8, HMBOX1, LIFR, LINC02873, MTRNR2L10, MTRNR2L11, MTRNR2L3, MTRNR2L7, NLGN4X, PHLPP1, QSER1, TUBGCP4

Weak evidence from PAR-CLIP, PMID 22100165 (5):
- ZNF354C (zinc finger protein 354C)
- OTUD7A (OTU deubiquitinase 7A)
- FZD5 (frizzled class receptor 5)
- SAMD8 (sterile alpha motif domain containing 8)
- PAPOLA (poly(A) polymerase alpha)

Weak evidence from PAR-CLIP, PMID 22291592 (1):
PTMA

Weak evidence from PAR-CLIP, PMID 23446348 (14):
SPRED1 HSP90AA1 HMGN2 CASP16P NPM3 COPS8 PRNP BRIX1 CRLF3 SSU72 ZBTB47 DENND11 PNISR EVI5

Weak evidence from PAR-CLIP, PMID 23592263 (25):
H6PD, KPNA2, FGF2, SDC2, HMGN1, COIL, NCBP2, LYPLAL1, ANKRD40, SPATA13, TMEM68, VEGFA, EIF5AL1, TGIF1, RIF1, TMEM50B, RAB31, AKIRIN1, B4GALT1, COL4A1, DNAJB4, KLF6, C5orf24, MDM4, RHOB

Weak evidence from PAR-CLIP, PMID 24398324 (6):
- ZNF460 (zinc finger protein 460)
- TP53INP1 (tumor protein p53 inducible nuclear protein 1)
- THBS1 (thrombospondin 1)
- ZNG1A (Zn regulated GTPase metalloprotein activator 1A)
- ZNG1E (Zn regulated GTPase metalloprotein activator 1E)
- TRIM37 (tripartite motif containing 37)

Weak evidence from PAR-CLIP, PMID 26701625 (3):
- TIMM50 (translocase of inner mitochondrial membrane 50)
- ELL (elongation factor for RNA polymerase II)
- C4orf46 (chromosome 4 open reading frame 46)

Weak evidence from PAR-CLIP, PMID 27292025 (9):
- ARL10 (ARF like GTPase 10)
- CCDC141 (coiled-coil domain containing 141)
- CRK (CRK proto-oncogene, adaptor protein)
- DGKB (diacylglycerol kinase beta)
- EEF2K (eukaryotic elongation factor 2 kinase)
- GABPB1 (GA binding protein transcription factor subunit beta 1)
- HNRNPA3 (heterogeneous nuclear ribonucleoprotein A3)
- HNRNPC (heterogeneous nuclear ribonucleoprotein C)
- MAMLD1 (mastermind like domain containing 1)
